Text mining of the figure suggests these Homo sapiens genes: PDK1, PI3, MTOR, APPL1
Text mining of the figure suggests these Mus musculus genes: Pdk1, Mtor, gs, Gs, Appl1

Caption: Insulin receptor (IR) stimulation of hepatocytes triggers Akt phosphorylation through the classical PI3K pathway and stimulates mTOR/S6K-dependent regulation of lipid synthesis. However, Rab5-dependent PI3K-C2γ activation is responsible for the production of a pool of PtdIns(3,4)P2 at early endosomes (EEs) that specifically activates Akt2 and triggers GS synthase/glycogen production as well as GSK3 phosphorylation.
Paper: PI3K-C2γ is a Rab5 effector selectively controlling endosomal Akt2 activation downstream of insulin signalling. Laura Braccini, et al. Nat Commun. 2015;6:7400. PMC4479417, F10
Pathway figure: PI3K-C2G is a Rab5 effector selectively controlling endosomal Akt2 activation downstream of insulin signalling
